Relations of Homo sapiens OR4N5 in Comparative Toxicogenomics Database, through Pathway Commons
Gene-to-gene relations here were derived automatically, often by joining two papers through a shared chemical. They need not mean that one gene acts on the other.

OR4N5 is affected by CGP 52608 [PMID 28238834]; benzo[a]pyrene [PMID 27901495].
OR4N5 is in a complex with RORA.